EC 5.5.1.27: D-galactarolactone cycloisomerase (BRENDA)
Reaction: D-galactaro-1,4-lactone = 5-dehydro-4-deoxy-D-glucarate
Class: Isomerases > Intramolecular lyases > Intramolecular lyases (only sub-subclass identified to date)
Synonyms: galactarolactone cycloisomerase, GCI
BRENDA pathways: degradation of sugar acids
MetaCyc pathways: D-galacturonate degradation II; D-glucuronate degradation II

Protein:
- gci (A9CEQ8); Agrobacterium tumefaciens, Agrobacterium tumefaciens C58 / ATCC 33970 [Andberg 2012]

Reaction and mechanism:
- D-galactaro-1,4-lactone = 5-dehydro-4-deoxy-D-glucarate (reaction mechanism, the reaction product of At Gci from D-galactaro-1,4-lactone and D-glucaro-1,4-lactone conversion is in both cases the L-threo form of 3-deoxy-2-keto-hexarate, NMR spectroscopy analysi. The reaction has to be initiated by proton abstraction from C5 followed by leaving of the 4-OH group.The leaving group is the hydroxyl that has formed the lactone ring with the carboxyl group at C1. The proton abstraction takes place next to the carboxylic acid pointing out from the lactone rings); Agrobacterium tumefaciens [Andberg 2012]

Natural substrates and products:
- D-galactarolactone -> 3-deoxy-2-dehydro-L-threo-hexarate; Agrobacterium tumefaciens, Agrobacterium tumefaciens C58 / ATCC 33970 [Andberg 2012]
- D-glucarolactone -> 3-deoxy-2-dehydro-L-threo-hexarate; Agrobacterium tumefaciens, Agrobacterium tumefaciens C58 / ATCC 33970 [Andberg 2012]

Substrates and products:
- the enzyme is active both on D-galactarolactone and D-glucarolactone, but does not work on the corresponding linear hexaric acid forms. The reaction product of At Gci from D-galactaro-1,4-lactone and D-glucaro-1,4-lactone conversion is in both cases the L-threo form of linear 3-deoxy-2-keto-hexarate. Coupled assay with Agrobacterium tumefaciens uronate dehydrogenase; Agrobacterium tumefaciens, Agrobacterium tumefaciens C58 / ATCC 33970 [Andberg 2012]

Metals and ions:
- Mg2+ (depedent on); Agrobacterium tumefaciens [Andberg 2012]

Inhibitors (-):
- EDTA (compete inhibition at 1 mM, addition of M2+ to the apoenzyme results in a complete restoration of the original activity); Agrobacterium tumefaciens [Andberg 2012]

KM:
- no Michaelis-Menten kinetics; Agrobacterium tumefaciens [Andberg 2012]

Function:
- evolution (the enzyme belongs to the large mechanistically diverse enolase superfamily, mandelate racemase subgroup); Agrobacterium tumefaciens [Andberg 2012]
- metabolism (the enzyme is involved in the oxidative pathway for D-galacturonate catabolism, overview); Agrobacterium tumefaciens [Andberg 2012]

Subunits:
- homooctamer (8 * 41000, SDS-PAGE, 8 * 42600, about, sequence calculation); Agrobacterium tumefaciens [Andberg 2012]

Molecular weight:
- 340900 Da (gel filtration); Agrobacterium tumefaciens [Andberg 2012]
- 41000 Da (8 * 41000, SDS-PAGE, 8 * 42600, about, sequence calculation); Agrobacterium tumefaciens [Andberg 2012]
- 42600 Da (8 * 41000, SDS-PAGE, 8 * 42600, about, sequence calculation); Agrobacterium tumefaciens [Andberg 2012]

pH optimum:
- 6.8 (assay at); Agrobacterium tumefaciens [Andberg 2012]

Temperature optimum:
- 22 °C (assay at); Agrobacterium tumefaciens [Andberg 2012]

Cloning:
- gene gci, DNA and amino acid sequence determination and analysis, recombinant expression in Escherichia coli, recombinant expression of Strep-tagged enzyme in Escherichia coli strain BL21(DE3); Agrobacterium tumefaciens [Andberg 2012]

Purification:
- recombinant Strep-tagged enzyme from Escherichia coli strain BL21(DE3) by affinity chromatography and gel filtration, recombinant enzyme from Escherichia coli by ammonium sulfate fractionation, hydrophobic interaction chromatography, gel filtration, and two steps of anion exchange chromatography; Agrobacterium tumefaciens [Andberg 2012]

Names used:
- galactarolactone cycloisomerase; Agrobacterium tumefaciens [Andberg 2012]
- GCI; Agrobacterium tumefaciens [Andberg 2012]

References:
[Andberg 2012] Andberg, M.; Maaheimo, H.; Boer, H.; Penttilae, M.; Koivula, A.; Richard, P. Characterization of a novel Agrobacterium tumefaciens galactarolactone cycloisomerase enzyme for direct conversion of D-galactarolactone to 3-deoxy-2-keto-L-threo-hexarate (2012), J. Biol. Chem., 287, 17662-17671.